Crkl-Pik3cd-Pik3r2 complex
Organism: Mus musculus
Source: CORUM 5.0

Subunits:
Crkl
Pik3cd
Pik3r2